ADAT2: innate immunity interactions
Curated in InnateDB. Organism: Homo sapiens.

APP physically associates with ADAT2 (physical association). protein array, PMID 21832049